An enzyme

The enzyme described above: Transferred to 3.4.22.8
EC 3.4.4.20
Class: Hydrolases > Acting on peptide bonds (peptidases) > Peptidyl peptide hydrolases (deleted sub-subclass)

Comment:
* Transferred entry: clostridiopeptidase B. Now EC 3.4.22.8, clostripain

History:
* EC 3.4.4.20 created 1961, deleted 1972
